MNXR141771: carbonyl reductase (NADPH)

Reaction: NADH + H(+) + pyridine-3-carbaldehyde = pyridine 3-methanol + NAD(+)
Mass and charge balanced.
EC numbers: 1.1.1.184 (carbonyl reductase (NADPH))

The same reaction in each source database:
- SABIO-RK 8008: NADH + H+ + Pyridine-3-aldehyde = NAD+ + 3-Pyridinemethanol
